Csmd1 mouse PMID:33530646
GO-CAM causal activity model. Organism: Mus musculus.
Gene products: Csmd1

Activities:
1. activity of Csmd1 [PMID 33530646]
   is causally upstream of or within mammary gland development [PMID 33530646]

2. activity of Csmd1 [PMID 33530646]
   is causally upstream of or within mammary gland duct morphogenesis [PMID 33530646]

3. activity of Csmd1 [PMID 33530646]
   is causally upstream of or within gene expression [PMID 33530646]